Reaction: Hyodeoxycholic acid-6glucuronide, HDCA-6G [side 1] + H(+) [side 2] + ADP [side 2] + phosphate [side 2] = Hyodeoxycholic acid-6glucuronide, HDCA-6G [side 2] + ATP [side 2] + H2O [side 2]
Mass and charge balanced. Transport between compartments.

The same reaction in each source database:
- BiGG: ADP C10H12N5O10P2 [cytosol] + H+ [cytosol] + Phosphate [cytosol] + Hyodeoxycholic acid-6glucuronide, HDCA-6G [extracellular] = ATP C10H12N5O13P3 [cytosol] + H2O H2O [cytosol] + Hyodeoxycholic acid-6glucuronide, HDCA-6G [cytosol]

Names: Glucuronidated bile acid excretion (HDCA-6G)

Source identifiers: BiGG HDCA6Gte
MetaNetX MNXR158107
